Equation: ATP + H2O = AMP + diphosphate + H(+)
Left side:
- ATP [ATP(4−)]: CHEBI:30616; formula C10H12N5O13P3, charge -4; SMILES Nc1ncnc2c1ncn2[C@@H]1O[C@H](COP(=O)([O-])OP(=O)([O-])OP(=O)([O-])[O-])[C@@H](O)[C@H]1O
- H2O [water]: CHEBI:15377; formula H2O, charge 0; SMILES O
Right side:
- AMP [adenosine 5'-monophosphate(2−)]: CHEBI:456215; formula C10H12N5O7P, charge -2; SMILES Nc1ncnc2c1ncn2[C@@H]1O[C@H](COP(=O)([O-])[O-])[C@@H](O)[C@H]1O
- diphosphate [diphosphate(3−)]: CHEBI:33019; formula HO7P2, charge -3; SMILES O=P([O-])([O-])OP(=O)([O-])O
- H(+) [hydron]: CHEBI:15378; formula H, charge 1; SMILES [H+]
Reaction SMILES (left to right): NC1=NC=NC2=C1N=CN2[C@@H]1O[C@H](COP(=O)([O-])OP(=O)([O-])OP(=O)([O-])[O-])[C@@H](O)[C@H]1O.[H]O[H]>>NC1=NC=NC2=C1N=CN2[C@@H]1O[C@H](COP(=O)([O-])[O-])[C@@H](O)[C@H]1O.O=P([O-])([O-])OP(=O)([O-])O.[H+]
Status: approved, chemically balanced.
Specific form of: a ribonucleoside 5'-triphosphate + H2O = a ribonucleoside 5'-phosphate + diphosphate + H(+) (RHEA:23996)

Enzymes curated in Swiss-Prot (14 proteins, 11 organisms):
- Escherichia coli (strain K12): mazG (P0AEY3; experimental; PMID:12218018, PMID:18353782)
- Homo sapiens (Human): ENPP3 (O14638; physiological direction left-to-right; experimental; PMID:29717535); ENPP1 (P22413; physiological direction left-to-right; experimental; PMID:25344812, PMID:28011303)
- Mus musculus (Mouse): Enpp1 (P06802; physiological direction left-to-right; experimental; PMID:23027977); Enpp3 (Q6DYE8; physiological direction left-to-right; by similarity)
- Mycobacterium tuberculosis (strain ATCC 25618 / H37Rv): mazG (P96379; experimental; PMID:20529853)
- Mycolicibacterium smegmatis (strain ATCC 700084 / mc(2)155) (Mycobacterium smegmatis): mazG (A0R3C4; experimental; PMID:20529853)
- Triticum aestivum (Wheat): NPP (D9YT79; experimental)
- Bos taurus (Bovine): ENPP3 (P15396; physiological direction left-to-right; by similarity)
- Escherichia coli O157:H7: mazG (P0AEY4)
- Haemophilus influenzae (strain ATCC 51907 / DSM 11121 / KW20 / Rd): mazG (P44723)
- Pongo abelii (Sumatran orangutan) (Pongo pygmaeus abelii): ENPP3 (Q5R5M5; physiological direction left-to-right; by similarity)
- Rattus norvegicus (Rat): Enpp3 (P97675; physiological direction left-to-right; by similarity); Enpp1 (Q924C3; physiological direction left-to-right; by similarity)

Literature: PMID:12218018

Enzyme classification: EC 3.6.1.8, ATP diphosphatase; EC 3.6.1.9, nucleotide diphosphatase
Gene Ontology function: GO:0047693 ATP diphosphatase activity
Cross-references: EcoCyc ATP-PYROPHOSPHATASE-RXN; MetaCyc ATP-PYROPHOSPHATASE-RXN; KEGG R00087
Comment: RHEA:14245 part of RHEA:86999
Rhea entry RHEA:14245.
